Automatic matches of the figure's words to Homo sapiens gene names (unchecked): CTNNB1, APC, H19, LRP6, LRP5, CCND1

Caption: A schematic diagram of the role of several lncRNAs in the modulation of cellular senescence through Wnt/β-catenin signaling pathway. Accumulating evidence has illustrated that various lncRNAs are important regulatory factors in the biological aging. It has been reported that lncRNA H19 via directly targeting miR-22 could promote H2O2-induced deregulation in nucleus pulposus cell senescence, proliferation, and ECM synthesis through Wnt/β-catenin signaling cascade. Thereby, lncRNA H19 could enhance the expression levels of LEF1, c-Myc, and Cyclin D1 in NPCs (). Moreover, another research has figured out that lncRNA-p21 via downregulating β-catenin expression could regulate cellular senescence in mesenchymal stem cells (). Green lines indicate the positive regulatory effect among lncRNAs and their targets, and red lines depict negative one among them.
Paper: Emerging Role of Non-Coding RNAs in Senescence. Soudeh Ghafouri-Fard, et al. Front Cell Dev Biol. 2022;10:869011. PMC9294638, F2
Pathway figure: Emerging Role of Non-Coding RNAs in Senescence
